MNXR196827: 20-O-multi-glycoside ginsenosidase

Reaction: gypenoside XVII + H2O = D-glucose + (20S)-ginsenoside F2
Mass and charge balanced.
Compounds:
- gypenoside XVII (MNXM11742; chebi:77155), C48H82O18, charge 0, SMILES CC(C)=CCC[C@](C)(O[C@@H]1O[C@H](CO[C@@H]2O[C@H](CO)[C@@H](O)[C@H](O)[C@H]2O)[C@@H](O)[C@H](O)[C@H]1O)[C@H]1CC[C@]2(C)[C@@H]1[C@H](O)C[C@@H]1[C@@]3(C)CC[C@H](O[C@@H]4O[C@H](CO)[C@@H](O)[C@H](O)[C@H]4O)C(C)(C)[C@@H]3CC[C@]12C
- H2O (WATER; mnx:WATER), H2O, charge 0, SMILES [H]O[H]
- D-glucose (MNXM1364061; chebi:4167), C6H12O6, charge 0, SMILES OC[C@H]1OC(O)[C@H](O)[C@@H](O)[C@@H]1O
- (20S)-ginsenoside F2 (MNXM1371024; chebi:77145), C42H72O13, charge 0, SMILES CC(C)=CCC[C@](C)(O[C@@H]1O[C@H](CO)[C@@H](O)[C@H](O)[C@H]1O)[C@H]1CC[C@]2(C)[C@@H]1[C@H](O)C[C@@H]1[C@@]3(C)CC[C@H](O[C@@H]4O[C@H](CO)[C@@H](O)[C@H](O)[C@H]4O)C(C)(C)[C@@H]3CC[C@]12C
EC numbers: 3.2.1.195 (20-O-multi-glycoside ginsenosidase)

The same reaction in each source database:
- MetaCyc RXN-14723: gypenoside XVII + H2O => ginsenoside F2 + D-glucopyranose
